Curated chemical-gene interactions, Comparative Toxicogenomics Database
Organism: Homo sapiens

Effects on cell and tissue processes:
- the compound inhibits the reaction [1-oleoyl lysophosphatidylcholine results in increased positive regulation of cell population proliferation], in Mammary Glands, Human, Cell Line, Tumor (PMID 29454887)

Compound: (4-(tetradecanoylamino)benzyl)phosphonic acid (MeSH C533861)
